Organism: Arabidopsis thaliana
Source: AraCyc 15.0

Steps:
1. L-serine + a tetrahydrofolate <=> glycine + a 5,10-methylenetetrahydrofolate + H2O (EC 2.1.2.1)
   enzyme: glycine hydroxymethyltransferase, encoded by AT4G32520.1, AT4G13930.1, AT5G26780.2, AT4G13890.1, AT1G22020.1, AT1G36370.1; evidence: computational
   enzyme: serine hydroxymethyltransferase, encoded by AT4G37930.1; evidence: author statement, computational, experimental, PMID 9232907, 16661733
   enzyme: serine hydroxymethyltransferase, gene not recorded; located in mitochondrion; evidence: experimental, PMID 15888445, 8480361, 11087421, 2201683, 1536856. Note: Serine hydroxymethyltransferase (SHMT) catalyzes the reversible conversion of 5,10-methylene-tetrahydrofolate and glycine to form serine and tetrahydrofolate. It was demonstrated that this enzyme possesses a second catalytic activity converting 5,10-methenyl-tetrahydrofolate to 5-formyl-tetrahydrofolate in the presence of glycine as shown for isolated SHMT from rabbit liver and E. coli [PMID 2201683] [PMID 1536856]. The SHMT prefers polyglutamylated substrates (Km = 40 uM) to monoglutamylated substrates (140 uM). This enzyme is thought to be the main catalyst for 5-formyl-tetrahydrofolate (5-CHO-THF) formation in plants. The role of 5-CHO-THF in the C1-metabolism still remains to be solved. 5-CHO-THF is the most stable natural folate and the only one that does not serve as a cofactor in one-carbon metabolism. Instead, 5-CHO-THF is a potent inhibitor of SHMT and most other folatedependent enzymes in vitro and thought to be regulated by 5-formyltetrahydrofolate cycloligase during photorespiration [PMID 8480361] [PMID 15888445].

Genes (7): SHM3, SHM1, SHM4, SHM2, EDA36, SHM6, SHM7

Pathway name: glycine biosynthesis I

Identifier: GLYSYN-PWY
Pathway class: Glycine Biosynthesis
Linked pathways: L-serine -> L-serine biosynthesis
Evidence: experimental
References: PMID 9398220

Summary:
General Background

Saccharomyces cerevisiae can biosynthesize glycine via three different pathways.

When the cells are grown with glucose as the carbon source, two alternative pathways operate. In one pathway L-threonine aldolase, encoded by GLY1, produces glycine from L-threonine (which is produced from the glycolytic intermediate oxaloacetate) (see glycine biosynthesis IV). In the other pathway glycine is formed from L-serine (a product of 3-phospho-D-glycerate, another glycolytic intermediate) via two serine hydroxymethyltransferases - a cytosolic enzyme (SHMT2) and a mitochondrial enzyme (SHMT1) (see glycine biosynthesis I). The two isoforms are reported to work in opposite directions, depending on the culture conditions [PMID 9398220].

When the cells are grown with a non-fermentable carbon source, such as ethanol and acetate, glycine is produced from glyoxylate, a product of the glyoxylate cycle, by the enzyme alanine--glyoxylate aminotransferase 1 (see glycine biosynthesis III).

About This Pathway

This single reaction pathway, catalyzed by serine hydroxymethyltransferase, is the major pathway for biosynthesis of glycine in Escherichia coli K-12, and the main source for one carbon units, which are stored in the form of 5,10-methylenetetrahydropteroyl mono-L-glutamate.

In Saccharomyces cerevisiae, mitochondrial and cytoplasmic serine hydroxymethyltransferase (SHMT) isozymes are encoded by distinct nuclear genes (SHM1 and SHM2). As in Escherichia coli, SHMT is the major provider of not only glycine, but also of one-carbon units [PMID 9398220].

When yeast was grown on L-serine as the primary one-carbon source, the cytoplasmic isozyme was the main provider of glycine and one-carbon groups for purine synthesis. When grown on glycine, the mitochondrial SHMT was the predominant isozyme catalyzing the synthesis of serine from glycine and one-carbon units. However, when both serine and glycine were present, the mitochondrial SHMT made a significant contribution of one-carbon units, but not glycine, for purine synthesis [PMID 9398220].
